Sodium Chloride (part 1 of 2)
Rattus norvegicus, Comparative Toxicogenomics Database, MeSH D012965

Sodium Chloride results in increased expression of mRNA:
- Akt1, Alpl, Ankh, Atp1a1, Bmp2, Col1a1, Dmp1, Enpp1, Fgfr1, Fgfr3, Foxo1, Furin, Ibsp, Lrp5, Mmp13, Nfat5, Nfkbia, Phex, Pik3r3, Pth1r, Runx2, Rxrb, Sgk1, Slc8a1, Slc9a1, Snrk, Spp1, Vdr (PMID 37992803)
- Avp, Fos (PMID 19463813)
- Cldn4 (PMID 23816505)
- Cyp11b2 (PMID 15134804)
- Fmo1 (PMID 19429252)
- Gfap (PMID 22954530)
- Nppa (PMID 17325658)
- Scnn1a (PMID 14985096)
- Th (PMID 10613505)

Sodium Chloride results in decreased expression of mRNA:
- Egr1, Fgf23, Memo1, Sost, Sostdc1, Trpv4, Wnt5b (PMID 37992803)
- Agtr2 (PMID 15809360)
- Atp2a2 (PMID 17325658)
- Hsd11b2 (PMID 12943734)
- Slc26a5 (PMID 21624428)

Sodium Chloride results in increased expression of protein:
- Agt, Ccl5, Hif1a, Tgfb1 (PMID 20232302)
- Calca, Trpv1 (PMID 17984664)
- Cldn4 (PMID 23816505)
- Fmo1 (PMID 19429252)
- Nfat5 (PMID 37992803)
- Ren (PMID 15134804)

Sodium Chloride deficiency results in increased expression of mRNA:
- Nos1, Ptgs2, Ren (PMID 11832429)
- Fgf23 (PMID 37992803)

Sodium Chloride results in decreased expression of protein:
- Agtr2 (PMID 15809360)
- Gfap (PMID 16280599)
- Nos3 (PMID 20232302)

Sodium Chloride results in increased activity of protein:
- Cyp11b2 (PMID 15134804)

Sodium Chloride results in increased expression of:
- Egr1 (PMID 16280599)

Sodium Chloride deficiency results in increased expression of protein:
- Fgf23 (PMID 37992803)

Sodium Chloride results in decreased export of protein:
- Fgf23 (PMID 37992803)

Sodium Chloride results in decreased activity of protein:
- Hsd11b2 (PMID 12943734)

Sodium Chloride deficiency results in decreased expression of mRNA:
- Nfat5 (PMID 37992803)

Sodium Chloride deficiency results in increased activity of protein:
- Ren (PMID 11832429)

Interactions in context:
- [AGT protein co-treated with Sodium Chloride] affects the expression of ALOX5 mRNA (PMID 27225954)
- [AGT protein co-treated with Sodium Chloride] affects the expression of HPGDS mRNA (PMID 27225954)
- [AGT protein co-treated with Sodium Chloride] affects the expression of PLA2G4A mRNA (PMID 27225954)
- [AGT protein co-treated with Sodium Chloride] affects the expression of PLA2G4A protein (PMID 27225954)
- [AGT protein co-treated with Sodium Chloride] affects the expression of PTGDR mRNA (PMID 27225954)
- [AGT protein co-treated with Sodium Chloride] affects the expression of PTGDS mRNA (PMID 27225954)
- [AGT protein co-treated with Sodium Chloride] affects the expression of PTGES3 mRNA (PMID 27225954)
- [AGT protein co-treated with Sodium Chloride] affects the expression of PTGIS mRNA (PMID 27225954)
- [AGT protein co-treated with Sodium Chloride] affects the expression of PTGS1 mRNA (PMID 27225954)
- AGTR2 protein inhibits the reaction [Sodium Chloride results in increased activity of AGT protein] (PMID 15809360)
- Losartan inhibits the reaction [Sodium Chloride results in increased expression of AGT protein] (PMID 20232302)
- [Sodium Chloride results in increased abundance of Sodium] results in increased activity of [ATP12A protein binds to ATP1B1 protein] (PMID 16046397)
- NFAT5 protein affects the reaction [Sodium Chloride results in increased expression of ATP1A1 mRNA] (PMID 37992803)
- Simendan inhibits the reaction [Sodium Chloride results in decreased expression of ATP2A2 mRNA] (PMID 17325658)
- acetovanillone inhibits the reaction [[Desoxycorticosterone co-treated with Sodium Chloride] results in increased expression of BAX protein] (PMID 22431579)
- Atrasentan inhibits the reaction [[Desoxycorticosterone co-treated with Sodium Chloride] results in increased expression of BAX protein] (PMID 22431579)
- [Desoxycorticosterone co-treated with Sodium Chloride] results in increased expression of BAX protein (PMID 22431579)
- [Methylnitronitrosoguanidine co-treated with Sodium Chloride] results in decreased expression of BAX protein (PMID 16030430)
- acetovanillone inhibits the reaction [[Desoxycorticosterone co-treated with Sodium Chloride] results in decreased expression of BCL2 protein] (PMID 22431579)
- Atrasentan inhibits the reaction [[Desoxycorticosterone co-treated with Sodium Chloride] results in decreased expression of BCL2 protein] (PMID 22431579)
- [Desoxycorticosterone co-treated with Sodium Chloride] results in decreased expression of BCL2 protein (PMID 22431579)
- Lycopene inhibits the reaction [[Methylnitronitrosoguanidine co-treated with Sodium Chloride] results in increased expression of BCL2 protein] (PMID 16030430)
- [Methylnitronitrosoguanidine co-treated with Sodium Chloride] results in increased expression of BCL2 protein (PMID 16030430)
- [S-allylcysteine co-treated with Lycopene] inhibits the reaction [[Methylnitronitrosoguanidine co-treated with Sodium Chloride] results in increased expression of BCL2 protein] (PMID 16030430)
- S-allylcysteine inhibits the reaction [[Methylnitronitrosoguanidine co-treated with Sodium Chloride] results in increased expression of BCL2 protein] (PMID 16030430)
- [Methylnitronitrosoguanidine co-treated with Sodium Chloride] results in decreased expression of BCL2L11 protein (PMID 16030430)
- S-allylcysteine inhibits the reaction [[Methylnitronitrosoguanidine co-treated with Sodium Chloride] results in decreased expression of BCL2L11 protein] (PMID 16030430)
- Sodium Chloride promotes the reaction [arachidonyl dopamine results in increased expression of CALCA protein] (PMID 17984664)
- Sodium Chloride promotes the reaction [arachidonyl dopamine results in increased secretion of CALCA protein] (PMID 17984664)
- [Methylnitronitrosoguanidine co-treated with Sodium Chloride] results in decreased expression of CASP3 protein (PMID 16030430)
- [S-allylcysteine co-treated with Lycopene] inhibits the reaction [[Methylnitronitrosoguanidine co-treated with Sodium Chloride] results in decreased expression of CASP3 protein] (PMID 16030430)
- Lycopene inhibits the reaction [[Methylnitronitrosoguanidine co-treated with Sodium Chloride] results in decreased expression of CASP8 protein] (PMID 16030430)
- [Methylnitronitrosoguanidine co-treated with Sodium Chloride] results in decreased expression of CASP8 protein (PMID 16030430)
- [S-allylcysteine co-treated with Lycopene] inhibits the reaction [[Methylnitronitrosoguanidine co-treated with Sodium Chloride] results in decreased expression of CASP8 protein] (PMID 16030430)
- S-allylcysteine inhibits the reaction [[Methylnitronitrosoguanidine co-treated with Sodium Chloride] results in decreased expression of CASP8 protein] (PMID 16030430)
- Acetylcysteine inhibits the reaction [Sodium Chloride results in increased expression of CLDN4 mRNA] (PMID 23816505)
- Acetylcysteine inhibits the reaction [Sodium Chloride results in increased expression of CLDN4 protein] (PMID 23816505)
- diphenyleneiodonium inhibits the reaction [Sodium Chloride results in increased expression of CLDN4 mRNA] (PMID 23816505)
- diphenyleneiodonium inhibits the reaction [Sodium Chloride results in increased expression of CLDN4 protein] (PMID 23816505)
- Glutathione inhibits the reaction [Sodium Chloride results in increased expression of CLDN4 mRNA] (PMID 23816505)
- Glutathione inhibits the reaction [Sodium Chloride results in increased expression of CLDN4 protein] (PMID 23816505)
- manganese(III)-tetrakis(4-benzoic acid)porphyrin inhibits the reaction [Sodium Chloride results in increased expression of CLDN4 mRNA] (PMID 23816505)
- manganese(III)-tetrakis(4-benzoic acid)porphyrin inhibits the reaction [Sodium Chloride results in increased expression of CLDN4 protein] (PMID 23816505)
- pyrazolanthrone inhibits the reaction [Sodium Chloride results in increased expression of CLDN4 mRNA] (PMID 23816505)
- pyrazolanthrone inhibits the reaction [Sodium Chloride results in increased expression of CLDN4 protein] (PMID 23816505)
- [[SP1 protein co-treated with JUN protein] binds to CLDN4 promoter] promotes the reaction [Sodium Chloride results in increased expression of CLDN4 protein] (PMID 23816505, 23816505)
- U 0126 inhibits the reaction [Sodium Chloride results in increased expression of CLDN4 mRNA] (PMID 23816505)
- U 0126 inhibits the reaction [Sodium Chloride results in increased expression of CLDN4 protein] (PMID 23816505)
- [Desoxycorticosterone Acetate co-treated with Sodium Chloride co-treated with cyclohexyl carbamic acid 3'-carbamoylbiphenyl-3-yl ester] results in increased expression of CS protein (PMID 29621749)
- [Desoxycorticosterone co-treated with Sodium Chloride] results in increased expression of CYBA protein (PMID 22431579)
- [19-oxo-11-deoxycorticosterone acetate co-treated with Potassium Chloride co-treated with Sodium Chloride] results in increased expression of EDN1 mRNA (PMID 18823320)
- [Desoxycorticosterone Acetate co-treated with Sodium Chloride] results in increased expression of EDN1 mRNA (PMID 26550192)
- [Desoxycorticosterone Acetate co-treated with Sodium Chloride] results in increased expression of EDN1 protein (PMID 26550192)
- [Ozone co-treated with Oxygen] inhibits the reaction [[Desoxycorticosterone Acetate co-treated with Sodium Chloride] results in increased expression of EDN1 mRNA] (PMID 26550192)
- [Ozone co-treated with Oxygen] inhibits the reaction [[Desoxycorticosterone Acetate co-treated with Sodium Chloride] results in increased expression of EDN1 protein] (PMID 26550192)
- [Desoxycorticosterone Acetate co-treated with Sodium Chloride] results in increased expression of EDNRA mRNA (PMID 26550192)
- [Desoxycorticosterone co-treated with Sodium Chloride] results in increased expression of EDNRA protein (PMID 22431579)
- [Ozone co-treated with Oxygen] inhibits the reaction [[Desoxycorticosterone Acetate co-treated with Sodium Chloride] results in increased expression of EDNRA mRNA] (PMID 26550192)
- [19-oxo-11-deoxycorticosterone acetate co-treated with Potassium Chloride co-treated with Sodium Chloride] results in decreased expression of EDNRB mRNA (PMID 18823320)
- Atrasentan inhibits the reaction [[19-oxo-11-deoxycorticosterone acetate co-treated with Potassium Chloride co-treated with Sodium Chloride] results in decreased expression of EDNRB mRNA] (PMID 18823320)
- [Desoxycorticosterone Acetate co-treated with Sodium Chloride] results in decreased expression of EDNRB mRNA (PMID 26550192)
- [Ozone co-treated with Oxygen] inhibits the reaction [[Desoxycorticosterone Acetate co-treated with Sodium Chloride] results in decreased expression of EDNRB mRNA] (PMID 26550192)
- Mannitol inhibits the reaction [Sodium Chloride deficiency results in increased expression of FGF23 mRNA] (PMID 37992803)
- Mannitol inhibits the reaction [Sodium Chloride deficiency results in increased expression of FGF23 protein] (PMID 37992803)
- NFAT5 protein affects the reaction [Sodium Chloride results in decreased export of FGF23 protein] (PMID 37992803)
- acetovanillone inhibits the reaction [[Desoxycorticosterone co-treated with Sodium Chloride] results in decreased expression of GPX1 protein] (PMID 22431579)
- Atrasentan inhibits the reaction [[Desoxycorticosterone co-treated with Sodium Chloride] results in decreased expression of GPX1 protein] (PMID 22431579)
- [Desoxycorticosterone co-treated with Sodium Chloride] results in decreased expression of GPX1 protein (PMID 22431579)
- tempol inhibits the reaction [Sodium Chloride results in increased expression of HIF1A protein] (PMID 20232302)
- cyclohexyl carbamic acid 3'-carbamoylbiphenyl-3-yl ester inhibits the reaction [[Desoxycorticosterone Acetate co-treated with Sodium Chloride] results in decreased expression of INS1 protein] (PMID 29621749)
- [Desoxycorticosterone Acetate co-treated with Sodium Chloride] results in decreased expression of INS1 protein (PMID 29621749)
- [19-oxo-11-deoxycorticosterone acetate co-treated with Potassium Chloride co-treated with Sodium Chloride] results in increased phosphorylation of MAPK1 protein (PMID 18823320)
- Atrasentan inhibits the reaction [[19-oxo-11-deoxycorticosterone acetate co-treated with Potassium Chloride co-treated with Sodium Chloride] results in increased phosphorylation of MAPK1 protein] (PMID 18823320)
- [19-oxo-11-deoxycorticosterone acetate co-treated with Potassium Chloride co-treated with Sodium Chloride] results in increased phosphorylation of MAPK3 protein (PMID 18823320)
- Atrasentan inhibits the reaction [[19-oxo-11-deoxycorticosterone acetate co-treated with Potassium Chloride co-treated with Sodium Chloride] results in increased phosphorylation of MAPK3 protein] (PMID 18823320)
- [Aldosterone co-treated with Sodium Chloride co-treated with Potassium Chloride] results in increased expression of MT1A protein (PMID 17616752)
- Spironolactone inhibits the reaction [[Aldosterone co-treated with Sodium Chloride co-treated with Potassium Chloride] results in increased expression of MT1A protein] (PMID 17616752)
- Mannitol inhibits the reaction [Sodium Chloride deficiency results in decreased expression of NFAT5 mRNA] (PMID 37992803)
- NFAT5 protein affects the reaction [Sodium Chloride results in increased expression of PHEX mRNA] (PMID 37992803)
- NFAT5 protein affects the reaction [Sodium Chloride results in increased expression of SGK1 mRNA] (PMID 37992803)
- NFAT5 protein affects the reaction [Sodium Chloride results in increased expression of SLC8A1 mRNA] (PMID 37992803)
- NFAT5 protein affects the reaction [Sodium Chloride results in increased expression of SLC9A1 mRNA] (PMID 37992803)
- NFAT5 protein affects the reaction [Sodium Chloride results in increased expression of SNRK mRNA] (PMID 37992803)
- Metoprolol inhibits the reaction [[Ramipril co-treated with Sodium Chloride deficiency] results in increased expression of NOS1 protein] (PMID 11832429)
- Metoprolol inhibits the reaction [Ramipril promotes the reaction [Sodium Chloride deficiency results in increased expression of NOS1 mRNA]] (PMID 11832429)
- Metoprolol inhibits the reaction [Sodium Chloride deficiency results in increased expression of NOS1 mRNA] (PMID 11832429)
- [Ramipril co-treated with Sodium Chloride deficiency] results in increased expression of NOS1 protein (PMID 11832429)
- Ramipril promotes the reaction [Sodium Chloride deficiency results in increased expression of NOS1 mRNA] (PMID 11832429)
- [19-oxo-11-deoxycorticosterone acetate co-treated with Potassium Chloride co-treated with Sodium Chloride] results in decreased expression of NOS3 protein (PMID 18823320)
- Atrasentan inhibits the reaction [[19-oxo-11-deoxycorticosterone acetate co-treated with Potassium Chloride co-treated with Sodium Chloride] results in decreased expression of NOS3 protein] (PMID 18823320)
- Losartan inhibits the reaction [Sodium Chloride results in decreased expression of NOS3 protein] (PMID 20232302)
- tempol inhibits the reaction [Sodium Chloride results in decreased expression of NOS3 protein] (PMID 20232302)
- [Desoxycorticosterone co-treated with Sodium Chloride] results in increased expression of NOX1 protein (PMID 22431579)
- Simendan inhibits the reaction [Sodium Chloride results in increased expression of NPPA mRNA] (PMID 17325658)
- [Desoxycorticosterone Acetate co-treated with Sodium Chloride co-treated with cyclohexyl carbamic acid 3'-carbamoylbiphenyl-3-yl ester] results in increased expression of PDHX protein (PMID 29621749)
- [Desoxycorticosterone Acetate co-treated with Sodium Chloride] results in increased expression of PDHX protein (PMID 29621749)
- [19-oxo-11-deoxycorticosterone acetate co-treated with Potassium Chloride co-treated with Sodium Chloride] results in increased phosphorylation of PPP1R12A protein (PMID 18823320)
- Atrasentan inhibits the reaction [[19-oxo-11-deoxycorticosterone acetate co-treated with Potassium Chloride co-treated with Sodium Chloride] results in increased phosphorylation of PPP1R12A protein] (PMID 18823320)
- [Ramipril co-treated with Sodium Chloride deficiency] results in increased expression of PTGS2 protein (PMID 11832429)
- Ramipril promotes the reaction [Sodium Chloride deficiency results in increased expression of PTGS2 mRNA] (PMID 11832429)
- [Desoxycorticosterone co-treated with Sodium Chloride] results in increased expression of RAC1 protein (PMID 22431579)
- [Desoxycorticosterone Acetate co-treated with Sodium Chloride] results in decreased expression of REN protein (PMID 26550192)
- [Desoxycorticosterone co-treated with Sodium Chloride] results in decreased expression of REN protein (PMID 11039)
- [Ozone co-treated with Oxygen] inhibits the reaction [[Desoxycorticosterone Acetate co-treated with Sodium Chloride] results in decreased expression of REN protein] (PMID 26550192)
- Ramipril promotes the reaction [Sodium Chloride deficiency results in increased activity of REN protein] (PMID 11832429)
- Ramipril promotes the reaction [Sodium Chloride deficiency results in increased expression of REN mRNA] (PMID 11832429)
- Sodium Chloride inhibits the reaction [Methylprednisolone results in increased activity of REN protein] (PMID 235222)
- Quercetin inhibits the reaction [Sodium Chloride results in increased expression of SCNN1A mRNA] (PMID 14985096)
- [Desoxycorticosterone Acetate co-treated with Sodium Chloride co-treated with cyclohexyl carbamic acid 3'-carbamoylbiphenyl-3-yl ester] results in increased expression of SLC2A1 protein (PMID 29621749)
- [Desoxycorticosterone Acetate co-treated with Sodium Chloride co-treated with cyclohexyl carbamic acid 3'-carbamoylbiphenyl-3-yl ester] results in increased expression of SLC2A4 protein (PMID 29621749)
- acetovanillone inhibits the reaction [[Desoxycorticosterone co-treated with Sodium Chloride] results in decreased expression of SOD1 protein] (PMID 22431579)
- [Aldosterone co-treated with Sodium Chloride co-treated with Potassium Chloride] results in decreased activity of SOD1 protein (PMID 17616752)
- [Aldosterone co-treated with Sodium Chloride co-treated with Potassium Chloride] results in increased activity of SOD1 protein (PMID 17616752)
- Atrasentan inhibits the reaction [[Desoxycorticosterone co-treated with Sodium Chloride] results in decreased expression of SOD1 protein] (PMID 22431579)
- [Desoxycorticosterone co-treated with Sodium Chloride] results in decreased expression of SOD1 protein (PMID 22431579)
- Spironolactone inhibits the reaction [[Aldosterone co-treated with Sodium Chloride co-treated with Potassium Chloride] results in decreased activity of SOD1 protein] (PMID 17616752)
- Spironolactone inhibits the reaction [[Aldosterone co-treated with Sodium Chloride co-treated with Potassium Chloride] results in increased activity of SOD1 protein] (PMID 17616752)
- acetovanillone inhibits the reaction [[Desoxycorticosterone co-treated with Sodium Chloride] results in decreased expression of SOD2 protein] (PMID 22431579)
- Atrasentan inhibits the reaction [[Desoxycorticosterone co-treated with Sodium Chloride] results in decreased expression of SOD2 protein] (PMID 22431579)
- [Desoxycorticosterone co-treated with Sodium Chloride] results in decreased expression of SOD2 protein (PMID 22431579)
- tempol inhibits the reaction [Sodium Chloride results in increased expression of TGFB1 protein] (PMID 20232302)
- Sodium Chloride inhibits the reaction [Zymosan results in increased expression of TNF protein] (PMID 15834313)
- acetovanillone inhibits the reaction [[Desoxycorticosterone co-treated with Sodium Chloride] results in increased expression of TP53 protein] (PMID 22431579)
- Atrasentan inhibits the reaction [[Desoxycorticosterone co-treated with Sodium Chloride] results in increased expression of TP53 protein] (PMID 22431579)
- [Desoxycorticosterone co-treated with Sodium Chloride] results in increased expression of TP53 protein (PMID 22431579)
- Cyclosporine affects the reaction [resiniferatoxin affects the reaction [[Sodium Chloride co-treated with benzamil] results in increased activity of TRPV1 protein]] (PMID 19553475)
- Ionomycin inhibits the reaction [resiniferatoxin affects the reaction [[Sodium Chloride co-treated with benzamil] results in increased activity of TRPV1 protein]] (PMID 19553475)
- N-(3-methoxyphenyl)-4-chlorocinnamanilide inhibits the reaction [resiniferatoxin affects the reaction [[Sodium Chloride co-treated with benzamil] results in increased activity of TRPV1 protein]] (PMID 19553475)
- resiniferatoxin affects the reaction [[Sodium Chloride co-treated with benzamil] results in increased activity of TRPV1 protein] (PMID 19553475)
- [Sodium Chloride co-treated with benzamil] results in increased activity of TRPV1 protein (PMID 19553475)
- Tacrolimus affects the reaction [resiniferatoxin affects the reaction [[Sodium Chloride co-treated with benzamil] results in increased activity of TRPV1 protein]] (PMID 19553475)
- Tetradecanoylphorbol Acetate affects the reaction [resiniferatoxin affects the reaction [[Sodium Chloride co-treated with benzamil] results in increased activity of TRPV1 protein]] (PMID 19553475)
- TRPV1 protein alternative form affects the susceptibility to Sodium Chloride (PMID 15146042)

Effects on cell and tissue processes:
- Simendan inhibits the reaction [Sodium Chloride results in increased apoptotic process], in Heart (PMID 17325658)
- Sodium Chloride results in increased apoptotic process, in Heart (PMID 17325658)
- Sodium Chloride deficiency results in increased epithelial fluid transport, in Bile Ducts, Epithelium, Cells, Cultured (PMID 18988797)
- cyclohexyl carbamic acid 3'-carbamoylbiphenyl-3-yl ester inhibits the reaction [[[Desoxycorticosterone Acetate co-treated with Sodium Chloride] affects glycogen metabolic process] which results in decreased abundance of Glycogen], in Heart Ventricles (PMID 29621749)
- [Desoxycorticosterone Acetate co-treated with Sodium Chloride] affects glycogen metabolic process, in Heart Ventricles (PMID 29621749)
- [[Desoxycorticosterone Acetate co-treated with Sodium Chloride] affects glycogen metabolic process] which results in decreased abundance of Glycogen, in Heart Ventricles (PMID 29621749)
- 2-(4-morpholinyl)-8-phenyl-4H-1-benzopyran-4-one inhibits the reaction [[Sodium Chloride deficiency results in increased hypotonic response] which results in increased secretion of Taurine], in Hippocampus (PMID 11512036)
- 2-amino-4-(4'-hydroxyphenyl)-1,1,3-tricyanobuta-1,3-diene inhibits the reaction [[Sodium Chloride deficiency results in increased hypotonic response] which results in increased secretion of Taurine], in Hippocampus (PMID 11512036)
- 4,4'-Diisothiocyanostilbene-2,2'-Disulfonic Acid inhibits the reaction [[Sodium Chloride deficiency results in increased hypotonic response] which results in increased secretion of Excitatory Amino Acid Agonists], in Hippocampus (PMID 11512036)
- 4,4'-Diisothiocyanostilbene-2,2'-Disulfonic Acid inhibits the reaction [[Sodium Chloride deficiency results in increased hypotonic response] which results in increased secretion of gamma-Aminobutyric Acid], in Hippocampus (PMID 11512036)
- 4-bromophenacyl bromide inhibits the reaction [[Sodium Chloride deficiency results in increased hypotonic response] which results in increased secretion of Taurine], in Hippocampus (PMID 11512036)
- 5-nitro-2-(3-phenylpropylamino)benzoic acid inhibits the reaction [[Sodium Chloride deficiency results in increased hypotonic response] which results in increased secretion of Taurine], in Hippocampus (PMID 11512036)
- AG-879 inhibits the reaction [[Sodium Chloride deficiency results in increased hypotonic response] which results in increased secretion of Taurine], in Hippocampus (PMID 11512036)
- chelerythrine inhibits the reaction [[Sodium Chloride deficiency results in increased hypotonic response] which results in increased secretion of Excitatory Amino Acid Agonists], in Hippocampus (PMID 11512036)
- cytochalasin E promotes the reaction [[Sodium Chloride deficiency results in increased hypotonic response] which results in increased secretion of Excitatory Amino Acid Agonists], in Hippocampus (PMID 11512036)
- Niflumic Acid inhibits the reaction [[Sodium Chloride deficiency results in increased hypotonic response] which results in increased secretion of Taurine], in Hippocampus (PMID 11512036)
